MNXR160585: Poly 3 hydroxyalkanoate depolymerase C121

Reaction: C121 Medium chain length Polylydroxyalkanoate + H2O = Pre existent Polyhydroxyalkanoate granule + 3 Hydroxydodecanoic 5 en acid
Not balanced or not checked.

The same reaction in each source database:
- BiGG PHADPC121 (Poly 3 hydroxyalkanoate depolymerase C121): H+ + Pre existent Polyhydroxyalkanoate granule + 3 Hydroxydodecanoic 5 en acid = H2O H2O + C121 Medium chain length Polylydroxyalkanoate
